WDR18 (WD repeat domain 18)
Signalling relations curated in SPIKE. Organism: Homo sapiens.

- Upstream: MYC activates (+) WDR18 by transcription regulation. MYC putative target genes [Zeller 2006, PMID 17093053]
- Interacts with: NOA1 (Y2H) [PMID 16169070, 17145710]